EC 1.2.1.72, erythrose-4-phosphate dehydrogenase (SABIO-RK enzyme)
Other names: E4PDH; D-erythrose 4-phosphate:NAD+ oxidoreductase; erythrose 4-phosphate dehydrogenase; GapB; Epd dehydrogenase; E4P dehydrogenase
Class: Oxidoreductases > Acting on the aldehyde or oxo group of donors > With NAD(+) or NADP(+) as acceptor

Reactions measured:
- NAD+ + H2O + D-Erythrose 4-phosphate <-> NADH + H+ + 4-Phospho-D-erythronate
- NAD+ + H2O + D-Erythrose <-> NADH + H+ + D-Erythronic acid